CBR4: pathway-derived functional interactions
Reactome functional interaction network. Organism: Homo sapiens.

- CBR4 is functionally linked, without direction, to [same complex] HSD17B8.